CCDC50 (Homo sapiens): relations recorded in PhosphoSitePlus

CCDC50 has its phosphorylation controlled by EGFR [PMID 17016520, 17389395, 18180459, 19059208, 20007894, 20562096 and 4 more]; LCK [PMID 17016520, 17389395, 18180459, 19059208, 20007894, 20562096 and 4 more].